IL-15Ralpha-IL-15 complex
Homo sapiens, CORUM

Binding of IL-15 and IL-15Ralpha leads to stabilization of IL-15 and enhanced biological function. (PMID: 18055460). It is discussed, that the primary role of the IL-15alpha chain is to confer high affinity binding. At high concentrations, IL-15, like IL-2, is able to signal through a complex of IL-2Rbeta and IL-2Rgamma in the absence of the alpha subunit (PMID: 8530383; 21603270). This complex has been also characterized by X-ray crystallography (PMID: 17643103).

Synonyms: IL15-IL15RA complex; Interleukin-15Ralpha-interleukin-15 complex; IL-15-IL-15RA complex; IL15-IL15Ralpha complex; IL15-IL15RA complex
Functions: natural killer cell proliferation; NK T cell proliferation; immune response; cytokine-mediated signaling pathway; regulation of defense response; interleukin-15-mediated signaling pathway; memory T cell proliferation; response to interleukin-15
Cell line: HEK293 cells
Purification: anti bait coimmunoprecipitation
Reference: PMID 18055460

Subunits (2):
- IL15 (interleukin 15): Interleukin-15
- IL15RA (interleukin 15 receptor subunit alpha): Interleukin-15 receptor subunit alpha
